OR52B2 (Homo sapiens): relations recorded in Comparative Toxicogenomics Database
Gene-to-gene relations here were derived automatically, often by joining two papers through a shared chemical. They need not mean that one gene acts on the other.

OR52B2 is affected by Arsenic [PMID 25304211]; CGP 52608 [PMID 28238834]; benzo[a]pyrene [PMID 27901495]; cyclosporin A [PMID 27989131]; sodium arsenite [PMID 29319823].
OR52B2 is in a complex with RORA.